Pathway figure: Hypoxia bidirectionally regulates cellular senescence through metabolic reprogramming and mitochondrial dysfunction
Paper: The cGAS-STING pathway in senescence and aging-related diseases: mechanisms and therapeutic opportunities. Shiqing Tan, et al. Cell Commun Signal. 2026;24(NA). PMC13170000, F3
Text mining of the figure suggests these Homo sapiens genes: LDHA, LDHB, BNIP3, CGAS, VDAC1, ALKBH7

Caption: Hypoxia bidirectionally regulates cellular senescence through metabolic reprogramming and mitochondrial dysfunction. Hypoxia exerts dual regulatory effects on cellular senescence, with the outcome determined by microenvironmental conditions and cell type. A: Panel a illustrates that under 1% O₂ conditions, hypoxia induces lactate dehydrogenase (LDH) isoenzyme reprogramming (LDH1/2↓, LDH4/5↑) to enhance NAD⁺ cycling, while upregulating Bcl-2-interacting protein 3 (BNIP3)-mediated mitophagy, thereby maintaining redox homeostasis and delaying endothelial progenitor cell senescence. B: Panel b delineates the molecular mechanisms underlying hypoxia-induced senescence: (1) Increased electron leakage from the mitochondrial electron transport chain (ETC) leads to ROS accumulation; (2) HIF-1α-dependent downregulation of AlkB homolog 7 (ALKBH7) compromises mitochondrial integrity; (3) Phosphorylated PKC-δ facilitates voltage-dependent anion channel 1 (VDAC1) oligomerization to promote mtDNA release; (4) Cytosolic mtDNA activates the cGAS-STING pathway, inducing proinflammatory cytokine (IL-6/IFN-α) secretion and ultimately triggering a senescent phenotype
